Olfr5 (MGI:MGI:106685)
GO-CAM causal activity model. Organism: Mus musculus.

Annotated activities:
- Or6z7 acts causally upstream of or within G protein-coupled receptor signaling pathway [PMID 14611657]
- Or6z7 acts causally upstream of or within sensory perception of smell [PMID 14611657]
- Or6z7 has olfactory receptor activity [PMID 14611657]
Other statements:
- Or6z7 (located in membrane) [PMID 14611657]